CPT1A
Type: protein
Organism: Homo sapiens
Identifier: P50416
Protein name: Carnitine O-palmitoyltransferase 1, liver isoform

Targets:
- CPT1A up-regulates the activity of Fatty_acid_oxidation (phenotype) (indirect). PMID 31900483
- CPT1A up-regulates the quantity of O-palmitoyl-L-carnitine (small molecule) by chemical modification. PMID 14517221
- CPT1A up-regulates the quantity of coenzyme A(4-) (small molecule) by chemical modification. PMID 14517221
- CPT1A down-regulates the quantity of (R)-carnitine (small molecule) by chemical modification. PMID 14517221
- CPT1A down-regulates the quantity of palmitoyl-CoA(4-) (small molecule) by chemical modification. PMID 14517221